MNXR113246: CAAX protease

Reaction: Protein C-terminal S-farnesyl-L-cysteine (MNXM726293) + Peptide (MNXM729064) = S-Farnesyl protein (MNXM732497) + H2O (WATER)
Not balanced or not checked.
Compounds:
- Protein C-terminal S-farnesyl-L-cysteine (MNXM726293; keggC:C04506), C22H35N3O4S*2, charge 0, SMILES [*][C@H](N)C(=O)N[C@@H]([*])C(=O)N[C@@H](CSC/C=C(\C)CC/C=C(\C)CCC=C(C)C)C(=O)O
- Peptide (MNXM729064; keggC:C00012), C4H6N2O3*2, charge 0, SMILES [*]C(N)C(=O)NC([*])C(=O)O
- S-Farnesyl protein (MNXM732497; keggC:C20120), C28H41N6O7S*5, charge 0, SMILES [*][C@H](N)C(=O)N[C@@H]([*])C(=O)N[C@@H](CSC/C=C(\C)CC/C=C(\C)CCC=C(C)C)C(=O)N[C@@H]([*])C(=O)N[C@@H]([*])C(=O)N[C@@H]([*])C(=O)O
- H2O (WATER; mnx:WATER), H2O, charge 0, SMILES [H]O[H]
EC numbers: 3.4.22.-; 3.4.24.84 (Ste24 endopeptidase)

The same reaction in each source database:
- KEGG R09845 (CAAX protease): S-Farnesyl protein + H2O <=> Protein C-terminal S-farnesyl-L-cysteine + Peptide
